A KEGG ortholog group

Functional classification:
KEGG Orthology (KO) > Brite Hierarchies > Protein families: signaling and cellular processes > Bacterial motility proteins
Bacterial motility proteins > Flagellar system > Flagellar assembly proteins > Others

Name of this ortholog: flagellar protein FlbD
KEGG ortholog K02385
Symbol: flbD

Genes in model organisms:
Bacillus subtilis subsp. subtilis 168: ylzI

Cross-references:
COG: COG1582
